Automatic matches of the figure's words to Homo sapiens gene names (unchecked): ACSL4, GPX4, SLC7A11

Caption: Polyphenol-mediated regulation of ferroptosis pathways in HCC. Ferroptosis induction (left panel) is driven by ROS accumulation, Fe2+-dependent lipid damage, ACSL4 upregulation, and lipid peroxidation. Ferroptosis resistance (right panel) is mediated by Nrf2 signaling, GSH synthesis, GPX4, SLC7A11, and FSP1. Net outcome: reduced ferroptosis resistance, increased ferroptotic cell death, and improved therapy sensitivity. Abbreviations: ACSL4, acyl-CoA synthetase long-chain family member 4; FSP1, ferroptosis suppressor protein 1; GPX4, glutathione peroxidase 4; GSH, glutathione; Nrf2, nuclear factor erythroid 2-related factor 2; ROS, reactive oxygen species; SLC7A11, solute carrier family 7 member 11. Green arrows indicate activation and enhancement, whereas red blunt-ended lines indicate inhibition or suppression. Green check marks denote favorable therapeutic outcomes associated with polyphenol-mediated modulation of ferroptosis
Paper: Dietary Polyphenols and Selected Nutraceuticals in Hepatocellular Carcinoma: Mechanistic Insights, Translational Evidence, and Clinical Prospects. Fareeha Arshad, et al. Nutrients. 2026 Jun;18(11). PMC13258480, F3
Pathway figure: Polyphenol-mediated regulation of ferroptosis pathways in HCC
